N-acetyltyramine (cpd37313) in ModelSEED biochemistry

formula C10H13NO2, charge 0; SMILES CC(=O)NCCc1ccc(O)cc1; InChIKey ATDWJOOPFDQZNK-UHFFFAOYSA-N

Synonyms: N-(4-hydroxyphenethyl)acetamide; N-(p-hydroxyphenethyl)acetamide; N-[2-(4-hydroxyphenyl)ethyl]acetamide; N-acetyl tyramine

ChEBI 125610

Formed in:
- Acetyl-CoA + Tyramine <=> CoA + H+ + N-acetyltyramine (rxn56029)
Consumed in:
- H2O + N-acetyltyramine <=> Acetate + Tyramine (rxn56262)